TRIP12: pathway-derived functional interactions
Reactome functional interaction network. Organism: Homo sapiens.

- TRIP12 acts on [catalysis, same complex, shared input] UBE2A.
- TRIP12 acts on and is acted on by [catalysis, same complex, shared input] RPS27A, UBA52, UBB, UBC.
- TRIP12 acts on and is acted on by [catalysis, shared input] BTRC, CCNF, CUL1, DTX3L, FBXL12, FBXL13, FBXL14, FBXL15, FBXL16, FBXL18, FBXL19, FBXL20, FBXL21P, FBXL22, FBXL3, FBXL4, FBXL5, FBXL7, FBXL8, FBXO10, FBXO11, FBXO15, FBXO17, FBXO2, FBXO21, FBXO22, FBXO27, FBXO30, FBXO31, FBXO32, FBXO4, FBXO40, FBXO41, FBXO44, FBXO6, FBXO7, FBXO9, FBXW10, FBXW11, FBXW12, FBXW2, FBXW4, FBXW5, FBXW7, FBXW8, FBXW9, HECTD2, HERC5, HERC6, HUWE1, LMO7, LONRF1, MIB2, MYLIP, NEDD4L, RBBP6, RBCK1, RBX1, RLIM, RNF114, RNF115, RNF144B, RNF19A, RNF19B, RNF213, RNF217, SIAH1, SIAH2, SKP1, SKP2, SMURF2, SPSB1, TRIM21, TRIM36, TRIM69, UBR2, UNKL, WSB1, ZNRF1, ZNRF2.